FR900359 biosynthetic gene cluster from Chromobacterium vaccinii MWU205 (MIBiG BGC0002125)

Organism: Chromobacterium vaccinii MWU205 (NCBI taxon 1108595)
Biosynthetic class: NRPS, Type I (thioesterases frsG (Type I); release by macrolactonization)
Locus: MT876545.1. Evidence linking the locus to the compound: Knock-out studies; Enzymatic assays
Annotation: completeness complete, quality questionable.

Compounds
- FR900359: SMILES C=C1C(=O)N[C@@H](C)C(=O)N(C)[C@@H](C)C(=O)N[C@@H]([C@H](OC(=O)[C@@H](NC(=O)CC)[C@H](O)C(C)C)C(C)C)C(=O)N(C)[C@@H]([C@@H](C)OC)C(=O)O[C@H](C(C)C)[C@@H](NC(C)=O)C(=O)O[C@H](CC2=CC=CC=C2)C(=O)N1C; bioactivity: signalling; structure evidence: NMR; Mass spectrometry; Total synthesis; database ids pubchem:14101198, npatlas:NPA020026

Assembly line
Module 1 on frsG (NRPS type1): condensation (LCL) - adenylation selecting leucine [Structure-based inference; Homology]
Module 2 on frsG (NRPS type1): condensation (LCL) - adenylation selecting O-methylthreonine [Structure-based inference [PMID 33420046]]
Module 3 on frsF (NRPS type1): condensation (LCL) - adenylation selecting alanine [Structure-based inference [PMID 33420046]]
Module 4 on frsF (NRPS type1): condensation (LCL) - adenylation selecting alanine [Structure-based inference [PMID 33420046]]
Module 5 on frsE (NRPS type1): condensation (LCL) - adenylation selecting phenylalanine [Structure-based inference [PMID 33420046]]
Module 6 on frsE (NRPS type1): condensation (DCL) - adenylation selecting serine [Structure-based inference [PMID 33420046]]
Module 7 on frsD (NRPS type1): condensation (Starter) - adenylation selecting leucine [Structure-based inference; ATP-PPi exchange assay]
Module 8 on frsA (NRPS type1): condensation (Starter) - adenylation selecting leucine [Structure-based inference; Knock-out studies; ATP-PPi exchange assay]

Genes, in cluster order
- frsA (QPI18723.1): nonribosomal peptide synthetase. predicted role: biosynthetic; domain order Condensation_Starter - AMP-binding - PCP - Thioesterase
- frsB (QPI18724.1): MbtH-like short protein. predicted role: biosynthetic, additional
- frsC (QPI18725.1): MDH/LDH-like protein
- frsD (QPI18726.1): nonribosomal peptide synthetase. predicted role: biosynthetic; domain order Condensation_Starter - AMP-binding - PCP
- frsE (QPI18727.1): nonribosomal peptide synthetase. predicted role: biosynthetic; domain order Condensation_LCL - AMP-binding - PCP - Epimerization - TIGR01720 - Condensation_DCL - AMP-binding - nMT - PCP
- frsF (QPI18728.1): nonribosomal peptide synthetase. predicted role: biosynthetic; domain order NRPS-COM_Nterm - Condensation_DCL - AMP-binding - PCP - Condensation_LCL - AMP-binding - nMT - PCP
- frsG (QPI18729.1): nonribosomal peptide synthetase. predicted role: biosynthetic; domain order NRPS-COM_Nterm - Condensation_DCL - AMP-binding - PCP - Condensation_LCL - AMP-binding - nMT - PCP - Thioesterase
- frsH (QPI18730.1): non-heme diiron monooxygenase

References: PMID 33420046